# ubiquitin-associated domain-containing protein 2
KEGG ortholog K25216
Symbol: UBAC2

[Functional classification]
KEGG Orthology (KO) > Brite Hierarchies > Protein families: genetic information processing > Ubiquitin system
Ubiquitin system > Ubiquitin ligases (E3) > Multi subunit type E3 > LMBR1L-GP78-UBAC2 complex

[Genes in model organisms]
Homo sapiens (human): UBAC2
Mus musculus (house mouse): Ubac2
Arabidopsis thaliana (thale cress): AT3G56740
Rattus norvegicus (rat): Ubac2
Danio rerio (zebrafish): ubac2
Schizosaccharomyces pombe (fission yeast): dsc2
Oryza sativa japonica (Japanese rice): 4326264, 4327551

[References]
Olzmann JA et al. Spatial regulation of UBXD8 and p97/VCP controls ATGL-mediated lipid droplet turnover. Proc Natl Acad Sci U S A 110:1345-50 (2013) doi:10.1073/pnas.1213738110
